Organism: Bifidobacterium longum (strain NCC 2705)

Sub-pathway: D-ribose 5-phosphate from D-ribulose 5-phosphate (non-oxidative stage)
Step 1 of 1: Ribose-5-phosphate isomerase A, gene rpiA (BL1623), UniProt Q8G3X9, EC 5.3.1.6
  aldehydo-D-ribose 5-phosphate = D-ribulose 5-phosphate [RHEA:14657]
  Function: Catalyzes the reversible conversion of ribose-5-phosphate to ribulose 5-phosphate.
  Evidence for the pathway: by sequence model

Pathway: pentose phosphate pathway (carbohydrate degradation) in Bifidobacterium longum (strain NCC 2705).
